naa50 (ZFIN:ZDB-GENE-040801-142)
Organism: Danio rerio
Type: Gene Ontology causal activity model

Annotated activities:
- naa50 acts causally upstream of or within somitogenesis [PMID 16484612]